Organism: Xylella fastidiosa (strain M23)

Sub-pathway: AMP from ADP
Step 1 of 1: Adenylate kinase, gene adk (XfasM23_0210), UniProt B2I757, EC 2.7.4.3
  AMP + ATP = 2 ADP [RHEA:12973]
  Location: Cytoplasm
  Function: Catalyzes the reversible transfer of the terminal phosphate group between ATP and AMP. Plays an important role in cellular energy homeostasis and in adenine nucleotide metabolism.
  Evidence for the pathway: by sequence model

Pathway: AMP biosynthesis via salvage pathway (purine metabolism) in Xylella fastidiosa (strain M23).
